Candidate Homo sapiens genes, from OCR of the figure and alias matching: LSM12, DIAPH2, PRC1, MELK, CENPP, BUB1, NCAPD2, CAPG, ASPM, TAF11, SLC27A2, APC, CENPF

Caption: Identification of unique pathways after treatment with SC-3–141. Of all of pthalidomide-based molecules tested, SC-3–141 has the highest impact on HUVEC proliferation. a Downregulation of VEGF pathways is characteristic of pthalidomide-based molecules. All but one of the molecules in this network shows downregulation, demonstrating the effects of the drug are completely independent of this pathway. b Upregulation of the pleiotropic gene NR3C1 could be responsible for proliferative behavior, especially when linked to PDGF. Downregulation of SMG9 and a mixture of down- and upregulation in this network present a problem determining the exact mechanisms of NR3C1 contributions
Paper: Evaluating Angiogenic Potential of Small Molecules Using Genetic Network Approaches. Anusuya Das, et al. Regen Eng Transl Med. 2019 Mar;5(1):30-41. PMC6474664, F3
Pathway figure: Identification of unique pathways after treatment with SC-3–141
